MNXR199147: reaction in the MetaNetX namespace

Reaction: (R)-Dihydrodaidzein (MNXM1132901) = O-Desmethylangolensin (MNXM65157)
Not balanced or not checked.

The same reaction in each source database:
- KEGG R13060: (R)-Dihydrodaidzein <=> O-Desmethylangolensin
